RHEA:56756: obtusifoliol + 6 reduced [2Fe-2S]-[ferredoxin] + 3 O2 + 5 H(+) = 4alpha-methyl-5alpha-ergosta-8,14,24(28)-trien-3beta-ol + formate + 6 oxidized [2Fe-2S]-[ferredoxin] + 4 H2O

Participants:
- obtusifoliol: CHEBI:17791; formula C30H50O, charge 0; SMILES C=C(CC[C@@H](C)[C@H]1CC[C@@]2(C)C3=C(CC[C@]12C)[C@@]1(C)CC[C@H](O)[C@@H](C)[C@@H]1CC3)C(C)C
- 6 x reduced [2Fe-2S]-[ferredoxin]: GENERIC:10001; reactive part [2Fe-2S](1+) (CHEBI:33738)
- 3 x O2 [dioxygen]: CHEBI:15379; formula O2, charge 0; SMILES O=O
- 5 x H(+) [hydron]: CHEBI:15378; formula H, charge 1; SMILES [H+]
- 4alpha-methyl-5alpha-ergosta-8,14,24(28)-trien-3beta-ol [4α-methyl-5α-ergosta-8,14,24(28)-trien-3β-ol]: CHEBI:30109; formula C29H46O, charge 0; SMILES C=C(CC[C@@H](C)[C@H]1CC=C2C3=C(CC[C@@]21C)[C@@]1(C)CC[C@H](O)[C@@H](C)[C@@H]1CC3)C(C)C
- formate: CHEBI:15740; formula CHO2, charge -1; SMILES O=C[O-]
- 6 x oxidized [2Fe-2S]-[ferredoxin]: GENERIC:10000; reactive part [2Fe-2S](2+) (CHEBI:33737)
- 4 x H2O [water]: CHEBI:15377; formula H2O, charge 0; SMILES O
Reaction SMILES (left to right): [H][C@@]12CCC3=C(CC[C@@]4(C)[C@@]3(C)CC[C@]4([H])[C@H](C)CCC(=C)C(C)C)[C@@]1(C)CC[C@H](O)[C@H]2C.S1[Fe]S[Fe+]1.S1[Fe]S[Fe+]1.S1[Fe]S[Fe+]1.S1[Fe]S[Fe+]1.S1[Fe]S[Fe+]1.S1[Fe]S[Fe+]1.O=O.O=O.O=O.[H+].[H+].[H+].[H+].[H+]>>[H][C@@]12CCC3=C(CC[C@@]4(C)C3=CC[C@]4([H])[C@H](C)CCC(=C)C(C)C)[C@@]1(C)CC[C@H](O)[C@H]2C.[H]C(=O)[O-].S1[Fe+]S[Fe+]1.S1[Fe+]S[Fe+]1.S1[Fe+]S[Fe+]1.S1[Fe+]S[Fe+]1.S1[Fe+]S[Fe+]1.S1[Fe+]S[Fe+]1.[H]O[H].[H]O[H].[H]O[H].[H]O[H]
Status: approved, chemically balanced.
Specific form of: a 14alpha-methyl steroid + 6 reduced [2Fe-2S]-[ferredoxin] + 3 O2 + 5 H(+) = a Delta(14) steroid + formate + 6 oxidized [2Fe-2S]-[ferredoxin] + 4 H2O (RHEA:56752)

Literature: PMID:10430874
